DNA ligase 4 (DNL4, YOR005C, UniProt Q08387); also called DNA ligase II, DNA ligase IV, Polydeoxyribonucleotide synthase [ATP] 4

Organism: Saccharomyces cerevisiae S288C
EC: 6.5.1.1
Location: Nucleus (Potential)
General function: Involved in DNA ligase (ATP) activity
Specific function: Has minor DNA joining activity. Can act on oligo(PDT)/poly(rA) substrate

Metabolites:
Adenosine monophosphate

Gene Ontology:
Component: intracellular; cell part
Function: purine nucleoside binding; adenyl nucleotide binding; adenyl ribonucleotide binding; ATP binding; nucleic acid binding; catalytic activity; DNA ligase (ATP) activity; DNA binding; ligase activity, forming phosphoric ester bonds; DNA ligase activity; ligase activity; binding; nucleoside binding
Process: DNA repair; cellular macromolecule metabolic process; DNA metabolic process; DNA replication; metabolic process; macromolecule metabolic process; DNA ligation; DNA ligation involved in DNA repair; DNA recombination

References:
PMID 8896276, PMID 9169874, PMID 9092653, PMID 9670033, PMID 12235149, PMID 16388993